Schematic diagram illustrating the Nrf2 pathway and other signaling pathways triggered by exposure to mollugin in in OSCCs
Involvement of Nrf2-Mediated Upregulation of Heme Oxygenase-1 in Mollugin-Induced Growth Inhibition and Apoptosis in Human Oral Cancer Cells. Young-Man Lee, et al. Biomed Res Int. 2013;2013:210604. PMC3659465, F8

Schematic diagram illustrating the Nrf2 pathway and other signaling pathways triggered by exposure to mollugin in in OSCCs. Mollugin treatment leads to the activation of the cellular stress-dependent signaling pathways mediated by MAPK activation (ERK, JNK, and p38) and subsequent transcription factor activation (NF-κB and Nrf2). Ultimately, these transcription factors result in altered gene expression to produce cytoprotective gene HO-1, allowing lead to apoptosis.

Text mining of the figure suggests these Homo sapiens genes: NFE2L2, MAPK14, FGF2, MMP9, VEGFA, BCL2, BCL2L1, CDKN1A
